# 7-(Hydroxymethyl)bacteriochlorophyllide c
KEGG compound C21407

## Properties
* Formula: C31H28MgN4O5(R1)(R2)

## Reactions
* S-Adenosyl-L-methionine + 7-(Hydroxymethyl)bacteriochlorophyllide c + H2O <=> 7-(Dihydroxymethyl)bacteriochlorophyllide c + 5'-Deoxyadenosine + L-Methionine (R10437, EC 1.17.98.2)
* S-Adenosyl-L-methionine + Bacteriochlorophyllide c + H2O <=> 7-(Hydroxymethyl)bacteriochlorophyllide c + 5'-Deoxyadenosine + L-Methionine (R11484, EC 1.17.98.2)

## Comment
* Generic compound in reaction hierarchy
* R1 = ethyl or propyl or isobutyl or neopentyl
* R2 = methyl or ethyl

## Cross-references
* PubChem: 328082950
